Organism: Homo sapiens
Source: TCDB, family

Members (17):
1. CD151, CD53, CD63, CD81, CD9, PRPH2, TSPAN10, TSPAN12, TSPAN14, TSPAN15, TSPAN18, TSPAN3, TSPAN33, TSPAN7, TSPAN9, UPK1A, UPK1B

Category: Tetraspanin (Tetraspanin)